SynGO synapse annotation of Nefm
GO-CAM causal activity model. Organism: Mus musculus.
Rationale: Fig1 shows by quantitative immunoEM that NFM (neurofilament medium) is mainly present in the postsynapse with also significant labelling in the presynapse compared to background labeling in mitochondria (Fig1b). Fig1A, C and D show typical examples. Similar finding are reported using fluorescence microscopy where NFM colocalises with postsynaptic marker PSD95 (Fig1g) and presynaptic marker synaptophysin (Fig1h). FigS2E shows NFM labelling by pre-embedding methods, which is quantified against the neurofilament triple knockout (FigS2i) showing that the antibody is specific.. Experimental description: M&M: "Adult male or female mice of the C57BL/6J-rich strain, aged 3 - 12 months were used in all experiments."
Gene products: Nefm

Annotated activities:
1. activity of Nefm [cell-based assay, electron microscopy, immunodetection assay, wide-field fluorescence microscopy: PMID 25869803]
   occurs in: postsynaptic intermediate filament cytoskeleton (part of neocortex) [PMID 25869803]

2. activity of Nefm [cell-based assay, electron microscopy, immunodetection assay, wide-field fluorescence microscopy: PMID 25869803]
   occurs in: postsynaptic intermediate filament cytoskeleton (part of striatum) [PMID 25869803]